1,2-dihexadecanoyl-sn-glycero-3-CDP + myo-inositol = 1,2-dihexadecanoyl-sn-glycero-3-phospho-(1D-myo-inositol) + CMP + H(+)
Rhea reaction RHEA:40411

Left side:
- 1,2-dihexadecanoyl-sn-glycero-3-CDP [CDP-dipalmitoyl-sn-glycerol(2−)]: CHEBI:77190; formula C44H79N3O15P2, charge -2; SMILES CCCCCCCCCCCCCCCC(=O)OC[C@H](COP(=O)([O-])OP(=O)([O-])OC[C@H]1O[C@@H](n2ccc(N)nc2=O)[C@H](O)[C@@H]1O)OC(=O)CCCCCCCCCCCCCCC
- myo-inositol: CHEBI:17268; formula C6H12O6, charge 0; SMILES O[C@H]1[C@H](O)[C@@H](O)[C@H](O)[C@@H](O)[C@H]1O
Right side:
- 1,2-dihexadecanoyl-sn-glycero-3-phospho-(1D-myo-inositol) [1,2-dihexadecanoyl-sn-glycero-3-phospho-D-myo-inositol(1−)]: CHEBI:72835; formula C41H78O13P, charge -1; SMILES CCCCCCCCCCCCCCCC(=O)OC[C@H](COP(=O)([O-])O[C@@H]1[C@H](O)[C@H](O)[C@@H](O)[C@H](O)[C@H]1O)OC(=O)CCCCCCCCCCCCCCC
- CMP [cytidine 5'-monophosphate(2−)]: CHEBI:60377; formula C9H12N3O8P, charge -2; SMILES Nc1ccn([C@@H]2O[C@H](COP(=O)([O-])[O-])[C@@H](O)[C@H]2O)c(=O)n1
- H(+) [hydron]: CHEBI:15378; formula H, charge 1; SMILES [H+]
Reaction SMILES (left to right): CCCCCCCCCCCCCCCC(=O)OC[C@H](COP(=O)([O-])OP(=O)([O-])OC[C@H]1O[C@@H](N2C=CC(N)=NC2=O)[C@H](O)[C@@H]1O)OC(=O)CCCCCCCCCCCCCCC.O[C@H]1[C@H](O)[C@@H](O)[C@H](O)[C@@H](O)[C@H]1O>>CCCCCCCCCCCCCCCC(=O)OC[C@H](COP(=O)([O-])O[C@@H]1[C@H](O)[C@H](O)[C@@H](O)[C@H](O)[C@H]1O)OC(=O)CCCCCCCCCCCCCCC.NC1=NC(=O)N([C@@H]2O[C@H](COP(=O)([O-])[O-])[C@@H](O)[C@H]2O)C=C1.[H+]
Status: approved, chemically balanced.

Enzymes curated in Swiss-Prot (1 proteins, 1 organisms):
- Mycobacterium tuberculosis (strain ATCC 25618 / H37Rv): pgsA2, Putative cardiolipin synthase (P9WPG5; physiological direction left-to-right; curator inference; PMID:10889206)

Literature: PMID:18462, PMID:10889206
